A human disease entry

[Genes]
  (SSADHD) ALDH5A1 (aldehyde dehydrogenase 5 family member A1)

[Pathways]
  Alanine, aspartate and glutamate metabolism (hsa00250)
  Butanoate metabolism (hsa00650)

The disease described above: Succinic semialdehyde dehydrogenase deficiency
KEGG disease H00835
Also called: 4-Hydroxybutyric aciduria
Category: Inherited metabolic disorder

Succinic semialdehyde dehydrogenase (SSADH) deficiency, also known as 4-hydroxybutyric aciduria (4-HBA), is an autosomal recessive inborn error of metabolism. Clinical features include intellectual disability with prominent deficits in expressive language, hypotonia, nonprogressive ataxia, and hyporeflexia. The causative gene is aldehyde dehydrogenase 5 family, member A1 (ALDH5A1) encoding SSADH. SSADH is deficient in affected individuals impairing the formation of succinic acid from succinic semialdehyde and leading to the increased production of 4-HBA.

[Classification]
  Human diseases in ICD-11 classification > 05 Endocrine, nutritional or metabolic diseases > Metabolic disorders > Inborn errors of metabolism > 5C50  Inborn errors of amino acid or other organic acid metabolism

[Cross-references]
  ICD-11: 5C50.E1
  MeSH: C535803
  OMIM: 271980

[References]
  Kayser MA. Inherited metabolic diseases in neurodevelopmental and neurobehavioral disorders. Semin Pediatr Neurol 15:127-31 (2008) PMID:18708003 [description, gene, drug]
  Pearl PL et al. Succinic semialdehyde dehydrogenase deficiency: lessons from mice and men. J Inherit Metab Dis 32:343-52 (2009) doi:10.1007/s10545-009-1034-y
  Chambliss KL et al. Two exon-skipping mutations as the molecular basis of succinic semialdehyde dehydrogenase deficiency (4-hydroxybutyric aciduria). Am J Hum Genet 63:399-408 (1998) PMID:9683595 [SSADHD]
